Organism: Escherichia coli O139:H28 (strain E24377A / ETEC)

Sub-pathway: D-xylulose 5-phosphate from L-ascorbate
Step 1 of 4: Probable L-ascorbate-6-phosphate lactonase UlaG, gene ulaG (EcE24377A_4752), UniProt A7ZV63, EC 3.1.1.-
  L-ascorbate 6-phosphate + H2O = 3-dehydro-L-gulonate 6-phosphate [RHEA:28803]
  Cofactors: a divalent metal cation
  Location: Cytoplasm
  Function: Probably catalyzes the hydrolysis of L-ascorbate-6-P into 3-keto-L-gulonate-6-P. Is essential for L-ascorbate utilization under anaerobic conditions.
  Evidence for the pathway: by sequence model
Step 2 of 4: 3-keto-L-gulonate-6-phosphate decarboxylase UlaD, gene ulaD (EcE24377A_4757), UniProt A7ZV66, EC 4.1.1.85
  3-dehydro-L-gulonate 6-phosphate + H(+) = L-xylulose 5-phosphate + CO2 [RHEA:14353]
  Cofactors: Mg(2+)
  Evidence for the pathway: by sequence model
Step 3 of 4: L-ribulose-5-phosphate 3-epimerase UlaE, gene ulaE (EcE24377A_4758), UniProt A7ZV68, EC 5.1.3.22
  L-ribulose 5-phosphate = L-xylulose 5-phosphate [RHEA:18497]
  Function: Catalyzes the isomerization of L-xylulose-5-phosphate to L-ribulose-5-phosphate. Is involved in the anaerobic L-ascorbate utilization.
  Evidence for the pathway: by sequence model
Step 4 of 4: L-ribulose-5-phosphate 4-epimerase UlaF, gene ulaF (EcE24377A_4759), UniProt A7ZV69, EC 5.1.3.4
  L-ribulose 5-phosphate = D-xylulose 5-phosphate [RHEA:22368]
  Cofactors: Zn(2+)
  Function: Catalyzes the isomerization of L-ribulose 5-phosphate to D-xylulose 5-phosphate. Is involved in the anaerobic L-ascorbate utilization.
  Evidence for the pathway: by sequence model

Pathway: L-ascorbate degradation (cofactor degradation) in Escherichia coli O139:H28 (strain E24377A / ETEC).
